Curated chemical-gene interactions, Comparative Toxicogenomics Database
Organism: Homo sapiens

The compound results in increased expression of protein:
- PTGS2 (PMID 17082565)
- RELA (PMID 17925309)

Interactions in context:
- DHRS11 protein results in increased reduction of the compound (PMID 30926317)
- the compound affects the localization of and results in increased expression of NFKB1 protein (PMID 17082565)
- [the compound results in increased chemical synthesis of Reactive Oxygen Species] which affects the expression of PTGS2 protein (PMID 17082565)
- Acetylcysteine inhibits the reaction [the compound results in increased expression of PTGS2 protein] (PMID 17082565)
- BAY 11-7085 inhibits the reaction [the compound results in increased expression of PTGS2 protein] (PMID 17082565)
- 2,3,5-trimethyl-6-(12-hydroxy-5,10-dodecadiynyl)-1,4-benzoquinone inhibits the reaction [the compound results in increased expression of RELA protein] (PMID 17925309)
- the compound affects the localization of and results in increased expression of RELA protein (PMID 17082565)
- Acetylcysteine inhibits the reaction [the compound results in increased expression of RELA protein] (PMID 17925309)

Effects on cell and tissue processes:
- the compound results in decreased cellular metabolic process, in Brain, Microvessels, Endothelial Cells (PMID 34391839)
- the compound results in decreased cellular metabolic process, in Brain, Aorta, Endothelial Cells (PMID 34391839)
- the compound results in decreased cellular metabolic process, in T-Lymphocytes, Cell Line, Tumor (PMID 34391839)
- the compound results in decreased cellular metabolic process, in U937 Cells (PMID 34391839)

Compound: acenaphthenequinone (MeSH C023722)
